# Gonadotropin-releasing hormone (GnRH) receptor agonist
KEGG drug group DG01494

[Class]
- Hormonal agent

[Members]
- Gonadorelin
- D08027  Gonadorelin (INN)
- D00988  Gonadorelin hydrochloride (USP)
- D03267  Gonadorelin diacetate (JP19)  <JP>
- D04361  Gonadorelin acetate (USP)
- Nafarelin
- D08241  Nafarelin (INN)
- D00990  Nafarelin acetate (USAN); Nafarelin acetate hydrate (JAN)  <JP/US>
- Buserelin
- D07259  Buserelin (INN)
- D01831  Buserelin acetate (JAN/USAN)  <JP>
- Leuprorelin
- D08113  Leuprolide (USAN); Leuprorelin (INN)
- D00989  Leuprolide acetate (USP); Leuprorelin acetate (JP19)  <JP/US>
- D12337  Leuprolide mesylate (USAN)  <US>
- Goserelin
- D04405  Goserelin (USAN/INN)
- D00573  Goserelin acetate (JP19/USP)  <JP/US>
- Triptorelin
- D06247  Triptorelin (USAN/INN)
- D06248  Triptorelin pamoate (USAN)  <US>
- D08649  Triptorelin acetate
- Histrelin
- D02369  Histrelin (USAN/INN)
- D02116  Histrelin acetate  <US>
- Fertirelin
- D07957  Fertirelin (INN)
- D04174  Fertirelin acetate (USAN)
- D03694  Deslorelin (USAN/INN)
- D04823  Lutrelin acetate (USAN)
